Aflatoxin B1
Meleagris gallopavo, Comparative Toxicogenomics Database, MeSH D016604

Interactions in context:
- CYP1A5 protein results in increased metabolism of Aflatoxin B1 (PMID 21616088, 23613737)
- [CYP1A5 protein results in increased metabolism of Aflatoxin B1] which results in increased chemical synthesis of aflatoxin B1-2,3-oxide (PMID 20707407, 23613737)
- [CYP1A5 protein results in increased metabolism of Aflatoxin B1] which results in increased chemical synthesis of Aflatoxin M1 (PMID 20707407)
- CYP1A5 protein results in increased metabolism of and results in increased activity of Aflatoxin B1 (PMID 20707407)
- CYP1A5 results in increased activity of Aflatoxin B1 (PMID 21876218)
- CYP3A37 protein results in increased metabolism of Aflatoxin B1 (PMID 20707407, 21616088, 23613737)
- [CYP3A37 protein results in increased metabolism of Aflatoxin B1] which results in increased chemical synthesis of aflatoxin B1-2,3-oxide (PMID 20707407, 23613737)
- [CYP3A37 protein results in increased metabolism of Aflatoxin B1] which results in increased chemical synthesis of aflatoxin Q1 (PMID 20707407)
- CYP3A37 results in increased activity of Aflatoxin B1 (PMID 21876218)
- Ethinyl Estradiol inhibits the reaction [[CYP3A37 protein results in increased metabolism of Aflatoxin B1] which results in increased chemical synthesis of aflatoxin B1-2,3-oxide] (PMID 20707407)
- Ethinyl Estradiol inhibits the reaction [[CYP3A37 protein results in increased metabolism of Aflatoxin B1] which results in increased chemical synthesis of aflatoxin Q1] (PMID 20707407)
